LYN: innate immunity interactions
Curated in InnateDB. Organism: Homo sapiens.

BCAR1 interacts with LYN (physical association). affinity chromatography technology, PMID 9581808
CD22 physically interacts with LYN (physical interaction). affinity chromatography technology, PMID 10228003; enzymatic study, PMID 10748054
CD24P4 interacts with LYN (physical association). affinity chromatography technology, PMID 8753773
CD72 interacts with LYN (physical association). biochemical, PMID 9590210; enzymatic study, PMID 9590210
CDK4 interacts with LYN (physical association). mass spectrometry studies of complexes, PMID 17353931
CSNK2B interacts with LYN (physical association). two hybrid, PMID 14667819
Cd36 interacts with LYN (physical association). anti tag coimmunoprecipitation, epithelial cell, embryonic kidney cell line, PMID 20037584
Complex of 3 interactors (physical association). anti bait coimmunoprecipitation, macrophage, peripheral blood, PMID 18453587
Complex of 3 interactors (physical association). anti bait coimmunoprecipitation, monocyte, peripheral blood, PMID 26055819
EGFR interacts with LYN (physical association). pull down, epithelial cell, carcinoma cell line, PMID 16799092; anti bait coimmunoprecipitation, PMID 23866081; anti bait coimmunoprecipitation, PMID 23764002; ubiquitin reconstruction, PMID 24658140; affinity chromatography technology, PMID 16799092
ELF1 interacts with LYN (physical association). electrophoretic mobility shift assay, PMID 11108721; unspecified method, PMID 8756667
ELF2 interacts with LYN (physical association). electrophoretic mobility shift assay, PMID 11108721; unspecified method, PMID 8756667
ETV7 interacts with LYN (physical association). electrophoretic mobility shift assay, PMID 11108721; unspecified method, PMID 8756667
FCGR2A physically interacts with LYN (physical interaction). coimmunoprecipitation, neutrophil, blood, PMID 9268059; gst pull down, neutrophil, blood, PMID 9268059
HCLS1 interacts with LYN (physical association). affinity chromatography technology, PMID 7682714
INPP5D physically interacts with LYN (physical interaction). affinity chromatography technology, PMID 12882960; pull down, PMID 12882960
LYN interacts with CBL (physical association). two hybrid, PMID 9160881; affinity chromatography technology, PMID 12244174; coimmunoprecipitation, PMID 8621719; affinity chromatography technology, PMID 18235045; affinity chromatography technology, PMID 7721825; affinity chromatography technology, PMID 15190072
LYN interacts with CD14 (physical association). anti bait coimmunoprecipitation, monocyte, peripheral blood, PMID 26055819
LYN interacts with ELAVL1 (physical association). anti bait coimmunoprecipitation, epithelial cell, cervical cancer cell line, PMID 19322201
LYN interacts with PLAUR (physical association). coimmunoprecipitation, PMID 9417082; affinity chromatography technology, PMID 23503679
LYN interacts with TLR2 (physical association). anti tag coimmunoprecipitation, epithelial cell, embryonic kidney cell line, PMID 26055819
LYN physically interacts with CBL (physical interaction). coimmunoprecipitation, PMID 7721825; affinity chromatography technology, PMID 12244174; pull down, PMID 7782294; two hybrid, PMID 9160881
LYN physically interacts with KIT (physical interaction). affinity chromatography technology, PMID 9341198; pull down, PMID 9341198; coimmunoprecipitation, PMID 9341198; fluorescence polarization spectroscopy, PMID 24728074
LYN physically interacts with SHC1 (physical interaction). pull down, PMID 7516469; affinity chromatography technology, PMID 7650013
MS4A2 interacts with LYN (physical association). pull down, basophilic leukemia cell, PMID 8910399; anti bait coimmunoprecipitation, basophilic leukemia cell, PMID 19356729; coimmunoprecipitation, mast cell, mastocytoma cell line, PMID 8119935; coimmunoprecipitation, PMID 1370575; pull down, monocyte, histiocytic lymphoma cell, PMID 22845063
MUC1 physically interacts with LYN (physical interaction). anti bait coimmunoprecipitation, PMID 12750561; pull down, PMID 12750561
NMT1 physically interacts with LYN (physical interaction). enzymatic study, PMID 11594778
PIK3CG interacts with LYN (physical association). affinity chromatography technology, PMID 10318860; pull down, PMID 7721825
PLCG2 interacts with LYN (physical association). gst pull down, platelet, blood, PMID 10469124; coimmunoprecipitation, platelet, blood, PMID 10469124; affinity chromatography technology, PMID 10981967; pull down, PMID 8395016
POU2F1 interacts with LYN (physical association). electrophoretic mobility shift assay, PMID 1508184; unspecified method, PMID 1508184
POU2F2 interacts with LYN (physical association). electrophoretic mobility shift assay, PMID 1508184; unspecified method, PMID 1508184
PPP1R8 interacts with LYN (physical association). affinity chromatography technology, PMID 11104670; enzymatic study, PMID 11104670
PTK2 interacts with LYN (physical association). affinity chromatography technology, PMID 9169439
Phosphorylation of FCGR2A by LYN (phosphorylation; FCGR2A as enzyme target, LYN as enzyme). protein kinase assay, neutrophil, blood, PMID 9268059
Phosphorylation of PLCG2 by LYN (phosphorylation; PLCG2 as enzyme target, LYN as enzyme). in-gel kinase assay, platelet, blood, PMID 10469124
RPL10 physically interacts with LYN (physical interaction). two hybrid, PMID 12138090; pull down, PMID 12138090
SH3KBP1 interacts with LYN (physical association). anti tag coimmunoprecipitation, T cell, T-lymphoblastic leukemia cell line, PMID 15707590; affinity chromatography technology, PMID 15707590
SYK interacts with LYN (physical association). coimmunoprecipitation, PMID 7831290; affinity chromatography technology, PMID 7831290
SYK physically interacts with LYN (physical interaction). gst pull down, platelet, blood, PMID 10477689; pull down, PMID 7831290
Stat3 physically interacts with LYN (physical interaction). gst pull down, epithelial cell, ovary, PMID 12244095
TYK2 interacts with LYN (physical association). protein kinase assay, PMID 9633884; pull down, PMID 9633884